BLK: innate immunity interactions
Curated in InnateDB. Organism: Homo sapiens.

- BLK interacts with CCDC33 (physical association). two hybrid, PMID 25416956
- BLK interacts with EFS (physical association). two hybrid, PMID 25416956
- BLK interacts with EGR1 (transcriptional regulation; BLK dna). chromatin immunoprecipitation assay, prostate cancer cell line, PMID 19032775
- BLK interacts with STAT3 (physical association). two hybrid, PMID 25416956